Reaction: dTDP-L-oleandrose + Avermectin B2b monosaccharide <-> dTDP + Avermectin B2b (SABIO-RK)
Pathways: Biosynthesis of 12-, 14- and 16-membered macrolides
KEGG Reaction: R06493